DNA Polymerase delta tetramer (DNA Polymerase delta tetramer [nucleoplasm])
Signalling relations curated in SPIKE. Organism: Homo sapiens.
Generated from Reactome DNA_Polymerase_delta_tetramer__nucleoplasm_1 Biochemistry. 2002 Nov 5;41(44):13133-42

- Complex with members: POLD4, POLD1, POLD2, POLD3
- Upstream: RFC activates (+) DNA Polymerase delta tetramer by physical interaction, acting on POLD4 [Overmeer 2010, PMID 20713449]
- Upstream: WRN activates (+) DNA Polymerase delta tetramer by physical interaction, acting on POLD4 [Kamath-Loeb 2000, PMID 10781066]
- Upstream: PCNA activates (+) DNA Polymerase delta tetramer by physical interaction, acting on POLD4 [Kelman 1997, PMID 9038370]
- Downstream: DNA Polymerase delta tetramer activates (+) the regulation of ssDNA by SSB by mrna stability, acting on SSB [Iyer 2006, PMID 16464007]
- Downstream: DNA Polymerase delta tetramer activates (+) the regulation of End of the repair process by SSB, acting on SSB [McCullough 1999, PMID 10872450]
- Downstream: DNA Polymerase delta tetramer activates (+) Damage processing [Kamath-Loeb 2000, PMID 10781066]
- Interacts with: LP-BER [PMID 10559260]; WRNIP1 [PMID 15670210]